Propylthiouracil
Bos taurus, Comparative Toxicogenomics Database, MeSH D011441

Interactions in context:
- Propylthiouracil inhibits the reaction [TSHB protein results in increased secretion of Thyroxine] (PMID 20530234)
